RB1CC1 (RB1 inducible coiled-coil 1)
Homo sapiens, PhosphoSitePlus regulatory sites

Protein type: Autophagy; DNA-binding; Transcription factor; Tumor suppressor
UniProt: Q8TDY2

Modified sites with a known effect (1):
- K276 acetylation: TADAESGkEIRESCQ | function: protein stabilization | note: Puncta  formation of  RB1CC1, autophagosome formation | PMID 36394358
